A-123189
Type: synthetic organic

Targets:
1. α1A-adrenoceptor [ADRA1A] (antagonist; pKi 8.4; human; PMID 11354357)
2. α1A-adrenoceptor [Adra1a] (antagonist; pKi 8.5; rat; PMID 11354357)
3. α1B-adrenoceptor [ADRA1B] (antagonist; pKi 8.0; human; PMID 11354357)
4. α1D-adrenoceptor [ADRA1D] (antagonist; pKi 9.5; human; PMID 11354357)
5. α1D-adrenoceptor [Adra1d] (antagonist; pKi 9.8; rat; PMID 11354357)